# fluoroacetyl-CoA hydrolase
KEGG reaction R09643

Equation
Fluoroacetyl-CoA + H2O <=> Fluoroacetate + CoA

Compounds
H2O (C00001, H2O)
CoA (C00010, C21H36N7O16P3S)
Fluoroacetate (C06108, C2H3FO2)
Fluoroacetyl-CoA (C19775, C23H37FN7O17P3S)

Substrate-product pairs
CoA / Fluoroacetyl-CoA (RC00004)
Fluoroacetate / Fluoroacetyl-CoA (RC00014)

Enzymes
fluoroacetyl-CoA thioesterase (EC 3.1.2.29)

Cross-references
RHEA: 28545
